Category: Mitochondrial Pyruvate Carrier (MPC)
Organism: Homo sapiens
Source: TCDB, family

Members (3):
- MPC1, MPC1L, MPC2